7,2'-dihydroxy-4'-methoxy-isoflavanol-quinonemethide-intermediate-2 (cpd28769) in ModelSEED biochemistry

formula C16H17O5, charge 0, mass 289.307

Formed in:
- 7,2'-dihydroxy-4'-methoxy-isoflavanol-quinonemethide-intermediate-1 <=> 7,2'-dihydroxy-4'-methoxy-isoflavanol-quinonemethide-intermediate-2 (rxn28292)
Consumed in:
- 7,2'-dihydroxy-4'-methoxy-isoflavanol-quinonemethide-intermediate-2 <=> H2O + H+ + (-)-Medicarpin (rxn28293)